PARK7 (Homo sapiens): relations recorded in PhosphoSitePlus

PARK7 has its phosphorylation controlled by AKT1 [PMID 32858971]; PRKACA [PMID 25814448, 31353306].